Category: 3.1.4.1;3.6.1.9
Organism: Homo sapiens
Source: Almen2009, classes

Members (2):
1. ENPP1, ENPP3